PQBP1: The Key to Intellectual Disability, Neurodegenerative Diseases, and Innate Immunity
PQBP1: The Key to Intellectual Disability, Neurodegenerative Diseases, and Innate Immunity. Hikari Tanaka, et al. Int J Mol Sci. 2022 Jun;23(11):6227. PMC9180999, F4

PQBP1 functions in the nucleus of neurons and the cytoplasm of microglia. (Left) In neurons, PQBP1 functions as an adaptor between transcription and splicing. Immediately after hnRNA (pre-mRNA), splicing complexes assemble for cleavage of intron. PQBP1 binds to the C-terminal tail of RNA polymerase II in a phosphorylation-dependent manner and promotes the splicing of specific types of hnRNAs. PQBP1 is known to directly interact with U5-15kD in U5 spliceosome. (Right) In microglia, PQBP1 is known to play another role as an intracellular receptor for pathogens. PQBP1 recognizes cDNA of HIV to trigger cGAS-STING signaling pathway for inflammation. Recently it is shown that PQBP1 recognizes the Tau protein, which is implicated in Alzheimer’s disease and various Tauopathies in a similar manner than if the Tau were a pathogen. It is yet to be investigated whether PQBP1 triggers cGAS-STING pathway in neurons or whether PQBP1 regulates splicing in microglia.

Automatic matches of the figure's words to Homo sapiens gene names (unchecked): PQBP1, IRF3, IL6, TNF, CGAS
Automatic matches of the figure's words to Mus musculus gene names (unchecked): Pqbp1, Irf3, Il6, Tnf, Cgas
